MNXR95676: Transport of Alanylalanine by the apical PEPT1 amino acid transporters across the brush border cells of the enterocytes of the intestine and renal cells

Reaction: PMF (MNXM01) [side 1] + D-alanyl-D-alanine (MNXM1364010) [side 1] = PMF (MNXM01) [side 2] + D-alanyl-D-alanine (MNXM1364010) [side 2]
Mass and charge balanced. Transport between compartments.
Compounds:
- PMF (MNXM01; mnx:PMF), H, charge 1, SMILES [H+]
- D-alanyl-D-alanine (MNXM1364010; chebi:57822), C6H12N2O3, charge 0, SMILES C[C@@H]([NH3+])C(=O)N[C@H](C)C(=O)[O-]

The same reaction in each source database:
- BiGG ALAALAPEPT1tc (Transport of Alanylalanine by the apical PEPT1 amino acid transporters across the brush border cells of the enterocytes of the intestine and renal cells): D-Alanyl-D-alanine [cytosol] + H+ [cytosol] = D-Alanyl-D-alanine [extracellular] + H+ [extracellular]
- VMH ALAALAPEPT1tc: h [extracellular] + D-Alanyl-D-alanine [extracellular] => h [cytosol] + D-Alanyl-D-alanine [cytosol]
